MNXR154474: 1-9-Hexadecenoyl-sn-glycerol-3-phosphate O-acyltransferase (C14:0) (CoA Substrate)

Reaction: 1-9-hexadecenoyl-2-tetradecanoyl-sn-glycerol-3-phosphate + CoA = tetradecanoyl-CoA + 1-hexadec-9-enoyl-sn-glycerol 3-phosphate
Not balanced or not checked.
Compounds:
- 1-9-hexadecenoyl-2-tetradecanoyl-sn-glycerol-3-phosphate (MNXM1093533; biggM:pa1619Z140)
- CoA (MNXM727276; chebi:57287), C21H32N7O16P3S, charge -4, SMILES CC(C)(COP(=O)([O-])OP(=O)([O-])OC[C@H]1O[C@@H](N2C=NC3=C2N=CN=C3N)[C@H](O)[C@@H]1OP(=O)([O-])[O-])[C@@H](O)C(=O)NCCC(=O)NCCS
- tetradecanoyl-CoA (MNXM1104283; chebi:57385), C35H58N7O17P3S, charge -4, SMILES CCCCCCCCCCCCCC(=O)SCCNC(=O)CCNC(=O)[C@H](O)C(C)(C)COP(=O)([O-])OP(=O)([O-])OC[C@H]1O[C@@H](N2C=NC3=C2N=CN=C3N)[C@H](O)[C@@H]1OP(=O)([O-])[O-]
- 1-hexadec-9-enoyl-sn-glycerol 3-phosphate (MNXM91047; biggM:1hdec9eg3p)

The same reaction in each source database:
- BiGG AGPATCOA_HDE_MYRS_c (1-9-Hexadecenoyl-sn-glycerol-3-phosphate O-acyltransferase (C14:0) (CoA Substrate)): Coenzyme A + 1-9-hexadecenoyl-2-tetradecanoyl-sn-glycerol-3-phosphate = 1-hexadec-9-enoyl-sn-glycerol 3-phosphate + Tetradecanoyl-CoA (n-C14:0CoA)
